Clometocillin
KEGG drug group DG00539

[Class]
Antibacterial
DG01710  beta-Lactam antibiotic
DG01713  Penicillin skeleton group
DG01480  Penicillin
DG01778  beta-Lactamase sensitive penicillin

[Members]
D07236  Clometocillin (INN)
D07735  Clometocillin potassium

[Comment]
ATC code: J01CE07
